bisindolylmaleimide I
Oryctolagus cuniculus, Comparative Toxicogenomics Database, MeSH C070515

Interactions in context:
- bisindolylmaleimide I inhibits the reaction [Phenylephrine results in increased expression of NPPB mRNA] (PMID 17257893)
- bisindolylmaleimide I inhibits the reaction [Phenylephrine inhibits the reaction [SLC22A8 protein results in increased uptake of estrone sulfate]] (PMID 15238352)
- bisindolylmaleimide I inhibits the reaction [Tetradecanoylphorbol Acetate inhibits the reaction [SLC22A8 protein results in increased uptake of estrone sulfate]] (PMID 15238352)
- bisindolylmaleimide I inhibits the reaction [Phenylephrine results in decreased expression of SLC8A1 mRNA] (PMID 17257893)
